A mathematical model

Component troponin
  k_off = {k_Ref_off * (1 - Tension / (gamma_trpn * T_ref)) if 1 - Tension / (gamma_trpn * T_ref) > 0.1; otherwise k_Ref_off * 0.1}
  J_TRPN = (Ca_TRPN_Max - TRPN) * k_off - Ca_i * TRPN * k_on
Component isometric_tension
  T_0 = T_Base * overlap
Component Cross_Bridges
  Q = Q_1 + Q_2 + Q_3
  Tension = {T_0 * (a * Q + 1) / (1 - Q) if Q < 0; otherwise T_0 * (1 + (a + 2) * Q) / (1 + Q)}
  d(Q_1)/dtime = A_1 * dExtensionRatiodt - alpha_1 * Q_1
  d(Q_2)/dtime = A_2 * dExtensionRatiodt - alpha_2 * Q_2
  d(Q_3)/dtime = A_3 * dExtensionRatiodt - alpha_3 * Q_3
Component filament_overlap
  overlap = 1 + beta_0 * (lambda - 1)
Component tropomyosin
  K_2 = alpha_r2 * z_p^n_Rel / (z_p^n_Rel + K_z^n_Rel) * (1 - n_Rel * K_z^n_Rel / (z_p^n_Rel + K_z^n_Rel))
  K_1 = alpha_r2 * z_p^(n_Rel - 1) * n_Rel * K_z^n_Rel / (z_p^n_Rel + K_z^n_Rel)^2
  z_max = (alpha_0 / (Ca_TRPN_50 / Ca_TRPN_Max)^n_Hill - K_2) / (alpha_r1 + K_1 + alpha_0 / (Ca_TRPN_50 / Ca_TRPN_Max)^n_Hill)
  Ca_50 = Ca_50ref * (1 + beta_1 * (lambda - 1))
  Ca_TRPN_50 = Ca_50 * Ca_TRPN_Max / (Ca_50 + k_Ref_off / k_on * (1 - (1 + beta_0 * (lambda - 1)) * 0.5 / gamma_trpn))
  alpha_Tm = alpha_0 * (Ca_b / Ca_TRPN_50)^n_Hill
  beta_Tm = alpha_r1 + alpha_r2 * z^(n_Rel - 1) / (z^n_Rel + K_z^n_Rel)
  d(z)/dtime = alpha_Tm * (1 - z) - beta_Tm * z
Component intracellular_ion_concentrations
  Ca_b = Ca_TRPN_Max - TRPN
  d(TRPN)/dtime = J_TRPN
  Ca_i = {1000 * 1.8433e-07 if time < 1; 1000 * (1.055 * (time / 1000)^3 - 0.03507 * (time / 1000)^2 + 0.0003992 * time / 1000 - 1.356e-06) if time >= 10 and time < 15; 1000 * (0.014 * (time / 1000)^3 - 0.002555 * (time / 1000)^2 + 0.0001494 * time / 1000 - 1.428e-06) if time >= 15 and time < 55; 1000 * (1.739e-05 * (time / 1000)^3 - 3.209e-06 * (time / 1000)^2 - 5.689e-06 * time / 1000 + 1.719e-06) if time >= 55 and time < 250; 1000 * (0.0001321 * (time / 1000)^4 - 0.0002197 * (time / 1000)^3 + 0.0001374 * (time / 1000)^2 - 3.895e-05 * time / 1000 + 4.441e-06) if time >= 250 and time < 490; otherwise 1000 * 1.2148e-07}
Component length_independent_tension
  T_Base = T_ref * z / z_max
Component Myofilaments
  ExtensionRatio = {1 if time > 1000; otherwise 1}
  lambda_prev = ExtensionRatio
  dExtensionRatiodt = 0
  lambda = {ExtensionRatio if ExtensionRatio > 0.8 and ExtensionRatio <= 1.15; 1.15 if ExtensionRatio > 1.15; otherwise 0.8}

This is Model Status (CellML model).

Publication: PMID 16339881

This model is known to run in OpenCell and COR to reproduce the output shown in the publication. The units have been checked and they are consistent.
Abstract: The determinants of relaxation in cardiac muscle are poorly understood, yet compromised relaxation accompanies various pathologies and impaired pump function. In this study, we develop a model of active contraction to elucidate the relative importance of the [Ca2+]i transient magnitude, the unbinding of Ca2+ from troponin C (TnC), and the length-dependence of tension and Ca2+ sensitivity on relaxation. Using the framework proposed by one of our researchers, we extensively reviewed experimental literature, to quantitatively characterize the binding of Ca2+ to TnC, the kinetics of tropomyosin, the availability of binding sites, and the kinetics of crossbridge binding after perturbations in sarcomere length. Model parameters were determined from multiple experimental results and modalities (skinned and intact preparations) and model results were validated against data from length step, caged Ca2+, isometric twitches, and the half-time to relaxation with increasing sarcomere length experiments. A factorial analysis found that the [Ca2+]i transient and the unbinding of Ca2+ from TnC were the primary determinants of relaxation, with a fivefold greater effect than that of length-dependent maximum tension and twice the effect of tension-dependent binding of Ca2+ to TnC and length-dependent Ca2+ sensitivity. The affects of the [Ca2+]i transient and the unbinding rate of Ca2+ from TnC were tightly coupled with the effect of increasing either factor, depending on the reference [Ca2+]i transient and unbinding rate.
The original publication reference is cited below:
A Quantitative Analysis of Cardiac Myocyte Relaxation: A Simulation Study, Steven Niederer, Peter Hunter, Nicholas Smith, 2006 Biophysical Journal , 90 1697-1722 PubMed ID: 16339881